JWS Online model dupreez4

mmol
min
L
mM

| Name | Definition | |
|---|---|---|
| — | 0.001 mole | |
| — | 1.0 litre | |
| — | 0.001 mole litre^(-1.0) | |
| — | 60.0 second |
| Id | Name | Spatial dimensions | Size | |
|---|---|---|---|---|
| | — | 3.0 | 1.0 L |
| Id | Name | Initial quantity | Compartment | Fixed | |
|---|---|---|---|---|---|
| ACE | — | 0.0204796335883082 mmol/L | | ✘ | |
| ACEo | — | 0.0199832348425703 mmol/L | | ✘ | |
| ADP | ADP | <assignment rule> mmol/L | | ✘ | |
| AMP | — | 0.815615549032524 mmol/L | | ✘ | |
| ATP | — | 1.60200361393713 mmol/L | | ✘ | |
| BPG | — | 8.04607071179563e-05 mmol/L | | ✘ | |
| F16P | — | 7.88018175756601 mmol/L | | ✘ | |
| F6P | — | 0.494145977137238 mmol/L | | ✘ | |
| G3P | — | 0.898510944946246 mmol/L | | ✘ | |
| G6P | — | 2.26358698183118 mmol/L | | ✘ | |
| GLCi | — | 0.030050982468921 mmol/L | | ✘ | |
| NAD | NAD | <assignment rule> mmol/L | | ✘ | |
| NADH | — | 0.390801474565893 mmol/L | | ✘ | |
| P2G | — | 0.0132315645673044 mmol/L | | ✘ | |
| P3G | — | 0.126790594836765 mmol/L | | ✘ | |
| PEP | — | 0.0104013226052447 mmol/L | | ✘ | |
| PYR | — | 1.87974762229335 mmol/L | | ✘ | |
| TRIO | — | 3.03393493804436 mmol/L | | ✘ |

| Definition |
|---|
| Id | Name | Objective coefficient | Reaction Equation and Kinetic Law | Flux bounds | |
|---|---|---|---|---|---|
| v_ACEt | — | ACE = {0.02}ACEo optACEt*kACEt*(ACE - ACEo) | |||
| v_ADH | v_ADH | ACE + NADH = ∅ -(VmADH * (ETOH * NAD - ACE * NADH / KeqADH) / (KiADHNAD * KmADHETOH * (1 + ETOH * KmADHNAD / (KiADHNAD * KmADHETOH) + KmADHNADH * ACE / (KiADHNADH * KmADHACE) + NAD / KiADHNAD + ETOH * NAD / (KiADHNAD * KmADHETOH) + ETOH * ACE * NAD / (KiADHACE * KiADHNAD * KmADHETOH) + KmADHNADH * ACE * NAD / (KiADHNAD * KiADHNADH * KmADHACE) + NADH / KiADHNADH + ETOH * KmADHNAD * NADH / (KiADHNAD * KiADHNADH * KmADHETOH) + ACE * NADH / (KiADHNADH * KmADHACE) + ETOH * ACE * NADH / (KiADHETOH * KiADHNADH * KmADHACE)))) | |||
| v_AK | v_AK | ∅ = AMP + ATP 133.333 * AKopt * (ADP^2 - AMP * ATP / KeqAK) | |||
| v_ALD | — | F16P = {2.0}TRIO (VmALD*(F16P - (KeqTPI*TRIO^2)/(KeqALD*(1 + KeqTPI)^2)))/(KmALDF16P*(1 + F16P/KmALDF16P + TRIO/((1 + KeqTPI)*KmALDDHAP) + (KeqTPI*TRIO)/((1 + KeqTPI)*KmALDGAP) + (KeqTPI*F16P*TRIO)/((1 + KeqTPI)*KmALDF16P*KmALDGAPi) + (KeqTPI*TRIO^2)/((1 + KeqTPI)^2*KmALDDHAP*KmALDGAP))) | |||
| v_ATP | — | ATP = ∅ (KATPASE*ATP^nATP)/(KmATP^nATP + ATP^nATP) | |||
| v_ENO | — | P2G = PEP (VmENO*(P2G - PEP/KeqENO))/(KmENOP2G*(1 + P2G/KmENOP2G + PEP/KmENOPEP)) | |||
| v_G3PA | — | G3P = ∅ (VmG3PA*G3P)/(KmG3PAG3P*(1 + Phi/KmG3PAPhi)*(1 + G3P/KmG3PAG3P)) | |||
| v_G3PDH | v_G3PDH | NADH + TRIO = G3P VmG3PDH * (-(G3P * NAD / KeqG3PDH) + NADH * TRIO / (1 + KeqTPI)) / (KmG3PDHDHAP * KmG3PDHNADH * (1 + ADP / KmG3PDHADP + ATP / KmG3PDHATP + F16P / KmG3PDHF16P) * (1 + NAD / KmG3PDHNAD + NADH / KmG3PDHNADH) * (1 + G3P / KmG3PDHG3P + TRIO / ((1 + KeqTPI) * KmG3PDHDHAP))) | |||
| v_GAPDH | v_GAPDH | TRIO = BPG + NADH (-(VmGAPDHf * BPG * NADH / (KeqGAPDH * KmGAPDHGAP * KmGAPDHNAD)) + KeqTPI * VmGAPDHf * NAD * TRIO / ((1 + KeqTPI) * KmGAPDHGAP * KmGAPDHNAD)) / ((1 + NAD / KmGAPDHNAD + NADH / KmGAPDHNADH) * (1 + BPG / KmGAPDHBPG + KeqTPI * TRIO / ((1 + KeqTPI) * KmGAPDHGAP))) | |||
| v_GLK | v_GLK | ATP + GLCi = G6P VmGLK * (-(ADP * G6P / KeqGLK) + ATP * GLCi) / (KmGLKATP * KmGLKGLCi * (1 + ADP / KmGLKADP + ATP / KmGLKATP) * (1 + G6P / KmGLKG6P + GLCi / KmGLKGLCi)) | |||
| v_GLT | — | ∅ = GLCi (VmGLT*(GLCo - GLCi/KeqGLT))/(KmGLTGLCo*(1 + GLCo/KmGLTGLCo + GLCi/KmGLTGLCi + (alpha*GLCo*GLCi)/(KmGLTGLCi*KmGLTGLCo))) | |||
| v_GLYCO | — | ATP + G6P = ∅ KGLYCOGEN*ATP*G6P | |||
| v_LACTO | — | ACEo = ∅ optLACTO*CN*kLACTO*ACEo | |||
| v_PDC | — | PYR = ACE (VmPDC*PYR^nPDC)/(KmPDCPYR^nPDC*(1 + PYR^nPDC/KmPDCPYR^nPDC)) | |||
| v_PFK | — | ATP + F6P = F16P (gR*VmPFK*ATP*F6P*(1 + ATP/KmPFKATP + F6P/KmPFKF6P + (gR*ATP*F6P)/(KmPFKATP*KmPFKF6P)))/(KmPFKATP*KmPFKF6P*((L0*(1 + (CPFKAMP*AMP)/KPFKAMP)^2*(1 + (CiPFKATP*ATP)/KiPFKATP)^2*(1 + (CPFKATP*ATP)/KmPFKATP)^2*(1 + (CPFKF26BP*F26BP)/KPFKF26BP + (CPFKF16BP*F16P)/KPFKF16BP)^2)/((1 + AMP/KPFKAMP)^2*(1 + ATP/KiPFKATP)^2*(1 + F26BP/KPFKF26BP + F16P/KPFKF16BP)^2) + (1 + ATP/KmPFKATP + F6P/KmPFKF6P + (gR*ATP*F6P)/(KmPFKATP*KmPFKF6P))^2)) | |||
| v_PGI | v_PGI | G6P = F6P VmPGI * (-(F6P / KeqPGI) + G6P) / (KmPGIG6P * (1 + F6P / KmPGIF6P + G6P / KmPGIG6P)) | |||
| v_PGK | v_PGK | BPG = ATP + P3G VmPGK * (KeqPGK * ADP * BPG - ATP * P3G) / (KmPGKATP * KmPGKP3G * (1 + ADP / KmPGKADP + ATP / KmPGKATP) * (1 + BPG / KmPGKBPG + P3G / KmPGKP3G)) | |||
| v_PGM | — | P3G = P2G (VmPGM*(-(P2G/KeqPGM) + P3G))/(KmPGMP3G*(1 + P2G/KmPGMP2G + P3G/KmPGMP3G)) | |||
| v_PYK | v_PYK | PEP = ATP + PYR VmPYK * (ADP * PEP - ATP * PYR / KeqPYK) / (KmPYKADP * KmPYKPEP * (1 + ADP / KmPYKADP + ATP / KmPYKATP) * (1 + PEP / KmPYKPEP + PYR / KmPYKPYR)) | |||
| v_SUC | — | {2.0}ACE + {4.0}ATP = {3.0}NADH KSUCC*ACE | |||
| v_Treha | v_Treha | {2.0}G6P + ATP = ∅ KTREHALOSE * ATP * G6P |
| Id | Value | |
|---|---|---|
| AKopt | 0.538823362397066 | |
| AXPsum | 4.1 | |
| CN | 5.0 | |
| CPFKAMP | 0.0619066304454687 | |
| CPFKATP | 4.11927102035743 | |
| CPFKF16BP | 0.508729452985175 | |
| CPFKF26BP | 0.0166446192764381 | |
| CiPFKATP | 133.997614964125 | |
| ETOH | 50.0 | |
| EXTERNAL | 0.0 | |
| F26BP | 0.02 | |
| GLCo | 20.0 | |
| KATPASE | 38.3151546531701 | |
| KGLYCOGEN | 0.657952839162031 | |
| KPFKAMP | 0.0908240053852103 | |
| KPFKF16BP | 0.0867303342326532 | |
| KPFKF26BP | 0.000809438316573068 | |
| KSUCC | 15.5243973118548 | |
| KTREHALOSE | 0.35532683402403 | |
| KeqADH | 0.000069 | |
| KeqAK | 0.45 | |
| KeqALD | 0.069 | |
| KeqENO | 6.7 | |
| KeqG3PDH | 4300.0 | |
| KeqGAPDH | 0.00562639062770364 | |
| KeqGLK | 3800.0 | |
| KeqGLT | 1.0 | |
| KeqPGI | 0.314 | |
| KeqPGK | 3200.0 | |
| KeqPGM | 0.19 | |
| KeqPYK | 6500.0 | |
| KeqTPI | 0.045 | |
| KiADHACE | 1.10269434597499 | |
| KiADHETOH | 87.5197712783722 | |
| KiADHNAD | 0.994086925030065 | |
| KiADHNADH | 0.0266112112630811 | |
| KiPFKATP | 0.672261990665842 | |
| KmADHACE | 1.08640493765421 | |
| KmADHETOH | 17.873472130943 | |
| KmADHNAD | 0.173151837494663 | |
| KmADHNADH | 0.106028057123405 | |
| KmALDDHAP | 2.35279569817395 | |
| KmALDF16P | 0.289978616714069 | |
| KmALDGAP | 2.03507983684522 | |
| KmALDGAPi | 10.1050124140839 | |
| KmATP | 0.226775365195371 | |
| KmENOP2G | 0.0384298786845413 | |
| KmENOPEP | 0.48718115014322 | |
| KmG3PAG3P | 4.36779649390928 | |
| KmG3PAPhi | 0.784145076398265 | |
| KmG3PDHADP | 1.66742704847041 | |
| KmG3PDHATP | 0.477041600990239 | |
| KmG3PDHDHAP | 0.434945788250048 | |
| KmG3PDHF16P | 5.39383791442381 | |
| KmG3PDHG3P | 0.989904702292856 | |
| KmG3PDHNAD | 0.864230959749687 | |
| KmG3PDHNADH | 0.024866434215201 | |
| KmGAPDHBPG | 0.0105501300482522 | |
| KmGAPDHGAP | 0.126014064354562 | |
| KmGAPDHNAD | 0.0877156866078506 | |
| KmGAPDHNADH | 0.0560916256777303 | |
| KmGLKADP | 0.263092658044569 | |
| KmGLKATP | 0.122952862202984 | |
| KmGLKG6P | 29.9047243861895 | |
| KmGLKGLCi | 0.070544843764403 | |
| KmGLTGLCi | 1.2601958510505 | |
| KmGLTGLCo | 1.14781100891666 | |
| KmPDCPYR | 2.71686030412305 | |
| KmPFKATP | 0.639382516791221 | |
| KmPFKF6P | 0.136442544726107 | |
| KmPGIF6P | 0.288898425005336 | |
| KmPGIG6P | 1.31111953478591 | |
| KmPGKADP | 0.195235190263297 | |
| KmPGKATP | 0.307178610015771 | |
| KmPGKBPG | 0.0030168048178011 | |
| KmPGKP3G | 0.515383408435942 | |
| KmPGMP2G | 0.0816972711677167 | |
| KmPGMP3G | 1.1653123960473 | |
| KmPYKADP | 0.423287756657824 | |
| KmPYKATP | 1.67932644936778 | |
| KmPYKPEP | 0.114687461199323 | |
| KmPYKPYR | 21.2875778903632 | |
| L0 | 0.744428179041052 | |
| NADSUM | 1.0 | |
| Phi | 1.20470265921072 | |
| VmADH | 329.310550256221 | |
| VmALD | 115.755229155784 | |
| VmENO | 276.012216851944 | |
| VmG3PA | 28.7585800442532 | |
| VmG3PDH | 19.8677206272709 | |
| VmGAPDHf | 279.717235797774 | |
| VmGLK | 229.681980633949 | |
| VmGLT | 43.9573369352783 | |
| VmPDC | 209.10016696 | |
| VmPFK | 127.540676183333 | |
| VmPGI | 274.363965785613 | |
| VmPGK | 797.96096752776 | |
| VmPGM | 1591.55726747429 | |
| VmPYK | 1223.18615050541 | |
| alpha | 0.91 | |
| gR | 3.47651271426468 | |
| kACEt | 1431.0 | |
| kLACTO | 0.09 | |
| nATP | 1.0 | |
| nPDC | 2.3801892387344 | |
| optACEt | 0.566678504048252 | |
| optLACTO | 0.566678504048252 | |
| yvol | 50.0 |
| Id | Value | Reaction |
|---|
| Definition | |
|---|---|
| ADP = AXPsum - AMP - ATP | |
| NAD = NADSUM - NADH |
| Definition |
|---|
| Definition |
|---|
| Definition |
|---|
| Trigger | Assignments |
|---|